Curated chemical-gene interactions, Comparative Toxicogenomics Database
Organism: Mus musculus

The compound results in decreased expression of mRNA:
- Chtf18, Creld1, Enho, Fibcd1, Gpr37l1, Igfbp4, L1cam, Ltk, Pramel1, Proser2, Sox4, Spink4, Ttll12, Zfp969 (PMID 39832703)
- Cox4i1 (PMID 19306371)

The compound results in increased expression of mRNA:
- Kbtbd12, Lncbate6, Teddm2, Ucn2 (PMID 39832703)
- Il6, Nos2, Tnf (PMID 28853159)
- Cox4i2 (PMID 19306371)

The compound results in increased expression of protein:
- H2ax (PMID 39832703)

The compound results in decreased expression of protein:
- Sirt1 (PMID 18538940)

Interactions in context:
- the compound inhibits the reaction [ginsenoside Re inhibits the reaction [3-Pyridinecarboxylic acid, 1,4-dihydro-2,6-dimethyl-5-nitro-4-(2-(trifluoromethyl)phenyl)-, Methyl ester results in decreased expression of BCL2 protein]] (PMID 37308051)
- the compound inhibits the reaction [ginsenoside Re inhibits the reaction [3-Pyridinecarboxylic acid, 1,4-dihydro-2,6-dimethyl-5-nitro-4-(2-(trifluoromethyl)phenyl)-, Methyl ester results in decreased expression of BCL2L1 protein]] (PMID 37308051)
- the compound inhibits the reaction [ginsenoside Re inhibits the reaction [3-Pyridinecarboxylic acid, 1,4-dihydro-2,6-dimethyl-5-nitro-4-(2-(trifluoromethyl)phenyl)-, Methyl ester results in increased cleavage of CASP3 protein]] (PMID 37308051)
- COX4I2 mRNA results in increased susceptibility to the compound (PMID 19306371)
- delta(9)-tetrahydrocannabinolic acid inhibits the reaction [the compound results in increased expression of IL6 mRNA] (PMID 28853159)
- NFKB1 results in decreased susceptibility to the compound (PMID 11211235)
- delta(9)-tetrahydrocannabinolic acid inhibits the reaction [the compound results in increased expression of NOS2 mRNA] (PMID 28853159)
- T 0070907 inhibits the reaction [delta(9)-tetrahydrocannabinolic acid inhibits the reaction [the compound results in increased expression of NOS2 mRNA]] (PMID 28853159)
- the compound inhibits the reaction [ginsenoside Re inhibits the reaction [3-Pyridinecarboxylic acid, 1,4-dihydro-2,6-dimethyl-5-nitro-4-(2-(trifluoromethyl)phenyl)-, Methyl ester results in increased cleavage of and results in increased phosphorylation of PRKCD protein]] (PMID 37308051)
- delta(9)-tetrahydrocannabinolic acid inhibits the reaction [the compound results in increased expression of TNF mRNA] (PMID 28853159)
- T 0070907 inhibits the reaction [delta(9)-tetrahydrocannabinolic acid inhibits the reaction [the compound results in increased expression of TNF mRNA]] (PMID 28853159)

Effects on cell and tissue processes:
- the compound results in increased apoptotic DNA fragmentation, in Neurons (PMID 11211235)
- NFKB1 affects the reaction [the compound results in increased apoptotic DNA fragmentation], in Neurons (PMID 11211235)
- the compound results in increased apoptotic process, in Neurons (PMID 11211235)
- NFKB1 affects the reaction [the compound results in increased apoptotic process], in Neurons (PMID 11211235)
- the compound affects ATP metabolic process, in Embryo, Mammalian (PMID 39832703)
- [the compound affects ATP metabolic process] which results in decreased abundance of Adenosine Triphosphate, in Embryo, Mammalian (PMID 39832703)
- the compound results in decreased blastocyst formation, in Embryo, Mammalian (PMID 39832703)
- [the compound results in decreased mitotic cell cycle, embryonic] which results in decreased blastocyst formation, in Embryo, Mammalian (PMID 39832703)
- the compound results in increased cell death, in Astrocytes, Cells, Cultured (PMID 21219333)
- the compound results in increased cell death, in Corpus Striatum, Neocortex (PMID 19046382)
- GW 506033X inhibits the reaction [the compound results in increased cell death], in Corpus Striatum, Neocortex (PMID 19046382)
- the compound results in increased detection of oxidative stress, in Embryo, Mammalian (PMID 39832703)
- [the compound results in increased detection of oxidative stress] which results in increased abundance of Reactive Oxygen Species, in Embryo, Mammalian (PMID 39832703)
- [the compound results in increased detection of oxidative stress] which results in increased abundance of Superoxides, in Embryo, Mammalian (PMID 39832703)
- [the compound results in increased detection of oxidative stress] which results in increased abundance of Superoxides, in Embryo, Mammalian, Mitochondria (PMID 39832703)
- the compound affects embryo development, in Embryo, Mammalian (PMID 39832703)
- the compound results in increased histone H3-K27 trimethylation, in Embryo, Mammalian (PMID 39832703)
- the compound results in increased histone H3-K9 trimethylation, in Embryo, Mammalian (PMID 39832703)
- the compound affects locomotion involved in locomotory behavior (PMID 19046382, 28853159)
- delta(9)-tetrahydrocannabinolic acid inhibits the reaction [the compound affects locomotion involved in locomotory behavior] (PMID 28853159)
- GW 506033X inhibits the reaction [the compound affects locomotion involved in locomotory behavior], in Corpus Striatum, Neocortex (PMID 19046382)
- T 0070907 inhibits the reaction [delta(9)-tetrahydrocannabinolic acid inhibits the reaction [the compound affects locomotion involved in locomotory behavior]] (PMID 28853159)
- the compound affects maintenance of mitochondrion location, in Embryo, Mammalian, Mitochondria (PMID 39832703)
- [coenzyme Q10 co-treated with Creatine] inhibits the reaction [the compound results in increased membrane lipid catabolic process], in Corpus Striatum (PMID 19476553)
- the compound inhibits the reaction [ginsenoside Re inhibits the reaction [[3-Pyridinecarboxylic acid, 1,4-dihydro-2,6-dimethyl-5-nitro-4-(2-(trifluoromethyl)phenyl)-, Methyl ester results in increased microglial cell activation] which results in increased expression of AIF1 protein]], in CA1 Region, Hippocampal (PMID 37308051)
- [the compound affects mitotic cell cycle process] which results in decreased mitotic cell cycle, embryonic, in Embryo, Mammalian (PMID 39832703)
- the compound results in decreased mitotic cell cycle, embryonic, in Embryo, Mammalian (PMID 39832703)
- the compound affects mitotic cell cycle process, in Embryo, Mammalian (PMID 39832703)
- the compound results in increased monoatomic ion transport, in Neurons (PMID 11211235)
- NFKB1 affects the reaction [the compound results in increased monoatomic ion transport], in Neurons (PMID 11211235)
- the compound inhibits the reaction [Adenosine Triphosphate results in increased negative regulation of cytochrome-c oxidase activity], in Corpus Striatum, Astrocytes, Cells, Cultured (PMID 19306371)
- the compound inhibits the reaction [ginsenoside Re inhibits the reaction [3-Pyridinecarboxylic acid, 1,4-dihydro-2,6-dimethyl-5-nitro-4-(2-(trifluoromethyl)phenyl)-, Methyl ester results in increased neuron death]], in CA1 Region, Hippocampal, Pyramidal Cells (PMID 37308051)
- the compound results in increased positive regulation of apoptotic process, in Corpus Striatum, Astrocytes, Cells, Cultured (PMID 19306371)
- the compound promotes the reaction [Adenosine Diphosphate results in increased positive regulation of cytochrome-c oxidase activity], in Corpus Striatum, Astrocytes, Cells, Cultured (PMID 19306371)
- the compound results in increased positive regulation of cytochrome-c oxidase activity, in Corpus Striatum, Astrocytes, Cells, Cultured (PMID 19306371)
- [the compound results in increased positive regulation of cytochrome-c oxidase activity] which results in increased abundance of Adenosine Triphosphate, in Corpus Striatum, Astrocytes, Cells, Cultured (PMID 19306371)
- [the compound results in increased positive regulation of cytochrome-c oxidase activity] which results in increased abundance of Hydrogen Peroxide, in Corpus Striatum, Astrocytes, Cells, Cultured (PMID 19306371)
- the compound results in increased positive regulation of hydrogen peroxide biosynthetic process, in Corpus Striatum, Astrocytes, Cells, Cultured (PMID 19306371)
- COX4I2 mRNA promotes the reaction [the compound results in increased positive regulation of hydrogen peroxide biosynthetic process], in Corpus Striatum, Astrocytes, Cells, Cultured (PMID 19306371)
- the compound results in increased positive regulation of necrotic cell death, in Corpus Striatum, Astrocytes, Cells, Cultured (PMID 19306371)
- COX4I2 mRNA promotes the reaction [the compound results in increased positive regulation of necrotic cell death], in Corpus Striatum, Astrocytes, Cells, Cultured (PMID 19306371)
- the compound results in increased positive regulation of reactive oxygen species biosynthetic process, in Ovary (PMID 29205955)
- the compound affects regulation of mitochondrial membrane potential, in Embryo, Mammalian, Mitochondria (PMID 39832703)
- the compound results in increased response to oxidative stress, in Neurons (PMID 11211235)
- NFKB1 affects the reaction [the compound results in increased response to oxidative stress], in Neurons (PMID 11211235)

Compound: 3-nitropropionic acid (MeSH C015392)
